A biochemical reaction

## Equation
L-Cystine + H2O <=> Pyruvate + Ammonia + Thiocysteine

## Compounds
  H2O (C00001, H2O)
  Ammonia (C00014, NH3)
  Pyruvate (C00022, C3H4O3)
  L-Cystine (C00491, C6H12N2O4S2)
  Thiocysteine (C01962, C3H7NO2S2)

## Substrate-product pairs
  Pyruvate / L-Cystine (RC00710)
  L-Cystine / Thiocysteine (RC02303)

## Pathways
  Cysteine and methionine metabolism (map00270)
  Metabolic pathways (map01100)

The reaction described above: L-cystine thiocysteine-lyase (deaminating; pyruvate-forming)
KEGG reaction R02408

## Enzymes
  cystathionine gamma-lyase (EC 4.4.1.1)
  cysteine-S-conjugate beta-lyase (EC 4.4.1.13)
  L-cystine beta-lyase (EC 4.4.1.35)

## Orthologs
  kynurenine---oxoglutarate transaminase / cysteine-S-conjugate beta-lyase / glutamine---phenylpyruvate transaminase (CCBL, K00816): human KYAT3, KYAT1
  cystathionine gamma-lyase (CTH, K01758): human CTH; budding yeast CYS3
  cysteine-S-conjugate beta-lyase (metC, K01760): budding yeast IRC7, STR3; Arabidopsis CBL; E. coli metC
  cysteine-S-conjugate beta-lyase (patB, malY, K14155): E. coli malY
  cystathionine gamma-lyase / homocysteine desulfhydrase (mccB, K17217)
  L-cystine beta-lyase (CORI3, K21623): Arabidopsis CORI3

## Cross-references
  RHEA: 24930
